Gefarnate (JP18/INN)
KEGG drug D01529
Also called: Gefanil (TN)

[Properties]
* Formula: C27H44O2
* Exact mass: 400.3341
* Mol weight: 400.64

[Efficacy]
* Anti-ulcerative, Mucosal protectant

[Interactions]
* Drug interaction

[Class]
* Gastrointestinal agent
* DG01975  Agents for peptic ulcer
* DG02008  Gastric mucosal protectant

[Classification]
* Anatomical Therapeutic Chemical (ATC) classification > A ALIMENTARY TRACT AND METABOLISM > A02 DRUGS FOR ACID RELATED DISORDERS > A02B DRUGS FOR PEPTIC ULCER AND GASTRO-OESOPHAGEAL REFLUX DISEASE (GORD) > A02BX Other drugs for peptic ulcer and gastro-oesophageal reflux disease (GORD) > A02BX07 Gefarnate
* Risk category of Japanese OTC drugs > Third-class OTC drugs > Inorganic and organic chemicals > Gefarnate
* Drug groups > Gastrointestinal agent > DG01975  Agents for peptic ulcer > DG02008  Gastric mucosal protectant
* Drugs listed in the Japanese Pharmacopoeia > Chemicals
* Rx-to-OTC switch list in Japan [br08314.html]

[Comment]
* ATC code: A02BX07

[Cross-references]
* CAS: 51-77-4
* PubChem: 7848592
* ChEBI: 31646
* LigandBox: D01529
* NIKKAJI: J1.364A
